Pathway figure: Antiplatelet Therapy in Patients With MINOCA
Paper: The Role of Antiplatelet Therapy in Patients With MINOCA. Luis Ortega-Paz, et al. Front Cardiovasc Med. 2021;8:821297. PMC8882905, F4
Text mining of the figure suggests these Homo sapiens genes: MT-CO1, VWF, IL1A

Caption: Platelet activation and molecular targets of antiplatelet agents. Antiplatelet agents and their molecular targets are shown in boxes. Blockade of membrane receptors (continuous red lines): Oral (clopidogrel, prasugrel, and ticagrelor) and parenteral (cangrelor and selatogrel) P2Y12 inhibitors block the P2Y12 receptor, which is a chemoreceptor for adenosine diphosphate (ADP). P2Y12 receptors produce a potent positive feedback loop for platelet activation. Glycoprotein (GP) αIIbβ3 inhibitors (abciximab, eptifibatide, and tirofiban) are potent parenteral antiplatelet agents. The αIIβ3 receptor is an integrin complex that is activated by platelet conformational change induced by ADP stimulus. When the αIIβ3 receptor is activated, it binds to fibrinogen and forms platelet aggregates. Proteinase-activated receptor 1 (PAR1), also called coagulation factor II (thrombin) receptor, is a G protein-coupled that plays a key role in mediating the interplay between coagulation and inflammation. PAR1 inhibitors (vorapaxar) are oral potent antiplatelet agents that inhibit the PAR1 receptor and thrombin-related platelet aggregation. Blockade of intracellular signaling pathway (red dashed lines): Low-dose oral aspirin exerts its effect primarily by inhibiting the cyclooxygenase (COX-1) and interfering with the cytosolic metabolism of arachidonic acid (AA) into prostaglandin H2 (PGH2) and thromboxane A2 (TXA2). TXA2 stimulates the thromboxane receptor, inducing platelet activation, which results in platelet-shape change, inside-out activation of integrins, and degranulation. The cytosolic reduction of TXA2 concentration reduces circulating TXA2 availability and TXA2 receptor stimulation. Phosphodiesterases (PDEs) can limit the intracellular levels of cyclic nucleotides and regulate platelet function by catalyzing the hydrolysis of cyclic adenosine 3',5'-monophosphate (cAMP) and cyclic guanosine 3',5'-monophosphate (cGMP). Dipyridamole is an oral antiplatelet agent that inhibits the PDE5 and 5'AMP production. In contrast, cilostazol is a PD3 inhibitor that blocks GMP production. MINOCA: myocardial infarction with non-obstructive coronary arteries; vWF, von Willebrand factor; GPIb-IX-V, Glycoprotein Ib-IX-V complex; GPVI, Glycoprotein VI; α2β1, Integrin α2β1.
